One subsystem of OptFlux repository model iMG746, a genome-scale metabolic model of an organism that the file does not name: 92 reactions and 127 genes.

1. 4 Aminobenzoate mitochondrial transport via symport
   4-Aminobenzoate [extracellular] + H [extracellular] ⇌ 4-Aminobenzoate [cytoplasm] + H [cytoplasm]

2. R acetoin transport via proton symport
   R-Acetoin [extracellular] + H [extracellular] ⇌ R-Acetoin [cytoplasm] + H [cytoplasm]

3. acetolactate reversible transport via proton symport
   S-2-Acetolactate [extracellular] + H [extracellular] ⇌ S-2-Acetolactate [cytoplasm] + H [cytoplasm]

4. Alanine Sodium symporter
   L-Alanine [extracellular] + Sodium [extracellular] ⇌ L-Alanine [cytoplasm] + Sodium [cytoplasm]
   Genes: Mbar_A2656

5. H exporting ATPase, EC 3.6.3.6
   ATP [cytoplasm] + H2O [cytoplasm] + H [cytoplasm] → ADP [cytoplasm] + 2 H [extracellular] + Phosphate [cytoplasm]
   Genes: Mbar_A2777 or Mbar_A2778

6. Biotin uptake
   Biotin [extracellular] + H [extracellular] → Biotin [cytoplasm] + H [cytoplasm]
   Genes: Mbar_A0586

7. Cobinamide transport via ABC system, EC 3.6.3.33
   ATP [cytoplasm] + Cobinamide [extracellular] + H2O [cytoplasm] → ADP [cytoplasm] + Cobinamide [cytoplasm] + H [cytoplasm] + Phosphate [cytoplasm]
   Genes: Mbar_A2260 and Mbar_A2261 and Mbar_A2262

8. Cob 1 alamin HBI transport via ABC system
   ATP [cytoplasm] + Cob-I-alamin-HBI [extracellular] + H2O [cytoplasm] → ADP [cytoplasm] + Cob-I-alamin-HBI [cytoplasm] + H [cytoplasm] + Phosphate [cytoplasm]
   Genes: Mbar_A2260 and Mbar_A2261 and Mbar_A2262

9. Cob 1 alamin transport via ABC system, EC 3.6.3.33
   ATP [cytoplasm] + Cob-I-alamin [extracellular] + H2O [cytoplasm] → ADP [cytoplasm] + Cob-I-alamin [cytoplasm] + H [cytoplasm] + Phosphate [cytoplasm]
   Genes: Mbar_A2260 and Mbar_A2261 and Mbar_A2262

10. Methanethiol Transport
   Methanethiol [extracellular] ⇌ Methanethiol [cytoplasm]

11. Methane Transport
   methane [extracellular] ⇌ methane [cytoplasm]

12. CO2 transporter via diffusion
   CO2 [extracellular] ⇌ CO2 [cytoplasm]

13. cobalt transport inout via permease no H
   Co2 [cytoplasm] ⇌ Co2 [extracellular]
   Genes: Mbar_A2983 or Mbar_A2809 or Mbar_A2810

14. CO transporter via diffusion
   Carbon-monoxide [cytoplasm] ⇌ Carbon-monoxide [extracellular]

15. L cysteine reversible transport via proton symport
   L-Cysteine [extracellular] + H [extracellular] ⇌ L-Cysteine [cytoplasm] + H [cytoplasm]

16. chlorideion transport out via diffusion
   Chloride [extracellular] ⇌ Chloride [cytoplasm]
   Genes: Mbar_A1823 or Mbar_A2221

17. Cobalt transport via ABC system
   ATP [cytoplasm] + Co2 [extracellular] + H2O [cytoplasm] → ADP [cytoplasm] + Co2 [cytoplasm] + H [cytoplasm] + Phosphate [cytoplasm]
   Genes: (Mbar_A0584 or Mbar_A0585 or Mbar_A1219 or Mbar_A2149) and (Mbar_A0583 or Mbar_A1216 or Mbar_A1218 or Mbar_A2145 or Mbar_A2148) and (Mbar_A0565 or Mbar_A1217 or Mbar_A2146)

18. Dimethylamine symport
   dimethylamine [extracellular] + H [extracellular] ⇌ dimethylamine [cytoplasm] + H [cytoplasm]
   Genes: Mbar_A0847 or Mbar_A0848

19. ethanolamine transport inout via proton symport
   Ethanolamine [extracellular] + H [extracellular] ⇌ Ethanolamine [cytoplasm] + H [cytoplasm]
   Genes: Mbar_A0847 or Mbar_A0848

20. iron II transport via ABC system
   ATP [cytoplasm] + Fe2 [extracellular] + H2O [cytoplasm] → ADP [cytoplasm] + Fe2 [cytoplasm] + H [cytoplasm] + Phosphate [cytoplasm]
   Genes: (Mbar_A0297 or Mbar_A0509 or Mbar_A1172) and (Mbar_A0510 or Mbar_A1173) and (Mbar_A0513 or Mbar_A0998 or Mbar_A1174 or Mbar_A1286)

21. iron III transport via ABC system, EC 3.6.3.30
   ATP [cytoplasm] + Fe3 [extracellular] + H2O [cytoplasm] → ADP [cytoplasm] + Fe3 [cytoplasm] + H [cytoplasm] + Phosphate [cytoplasm]
   Genes: (Mbar_A2262 or Mbar_A2394 or Mbar_A2397) and (Mbar_A2261 or Mbar_A2393 or Mbar_A2398) and (Mbar_A2263 or Mbar_A2264 or Mbar_A2271 or Mbar_A2395 or Mbar_A2396)

22. iron III dicitrate transport via ABC system
   ATP [cytoplasm] + 2 Citrate [extracellular] + Fe3 [extracellular] + H2O [cytoplasm] → ADP [cytoplasm] + 2 Citrate [cytoplasm] + Fe3 [cytoplasm] + H [cytoplasm] + Phosphate [cytoplasm]
   Genes: (Mbar_A1868 or Mbar_A2735) and (Mbar_A1869 or Mbar_A2733) and (Mbar_A1870 or Mbar_A2734 or Mbar_A0466) and (Mbar_A1871 or Mbar_A0467) and (Mbar_A1872 or Mbar_A0465)

23. folate transport via proton simport
   Folate [extracellular] + H [extracellular] ⇌ Folate [cytoplasm] + H [cytoplasm]

24. Glycoaldehydye reversible transport
   Glycolaldehyde [extracellular] ⇌ Glycolaldehyde [cytoplasm]

25. D gluconate transport via proton symport reversible
   D-Gluconate [extracellular] + H [extracellular] ⇌ D-Gluconate [cytoplasm] + H [cytoplasm]

26. L glutamate transport via proton symport reversible
   L-Glutamate [extracellular] + H [extracellular] ⇌ L-Glutamate [cytoplasm] + H [cytoplasm]

27. Glyceraldehyde facilitated diffusion
   D-Glyceraldehyde [extracellular] ⇌ D-Glyceraldehyde [cytoplasm]
   Genes: Mbar_A2042

28. Glycine betaine transport via ABC system
   ATP [cytoplasm] + Glycine-betaine [extracellular] + H2O [cytoplasm] → ADP [cytoplasm] + Glycine-betaine [cytoplasm] + H [cytoplasm] + Phosphate [cytoplasm]
   Genes: Mbar_A2376 and Mbar_A2377 and Mbar_A2378

29. glycerol transport via channel
   Glycerol [cytoplasm] ⇌ Glycerol [extracellular]
   Genes: Mbar_A2042

30. glycine reversible transport via sodium symport
   Glycine [extracellular] + Sodium [extracellular] ⇌ Glycine [cytoplasm] + Sodium [cytoplasm]
   Genes: Mbar_A2656

31. H2O transport via diffusion
   H2O [extracellular] ⇌ H2O [cytoplasm]

32. h2s transport diffusion
   Hydrogen-sulfide [extracellular] ⇌ Hydrogen-sulfide [cytoplasm]

33. hydrogen transport
   H2 [cytoplasm] ⇌ H2 [extracellular]

34. HK gastricnon gastric P ATPase and ABC ATPase, EC 3.6.3.10, 3.6.3.12
   ATP [cytoplasm] + H2O [cytoplasm] + potassium [extracellular] → ADP [cytoplasm] + H [extracellular] + potassium [cytoplasm] + Phosphate [cytoplasm]
   Genes: Mbar_A0708

35. potassium reversible transport via proton symport
   H [extracellular] + potassium [extracellular] ⇌ H [cytoplasm] + potassium [cytoplasm]
   Genes: (Mbar_A3423 and Mbar_A3429) or (Mbar_A0669 or Mbar_A1651) or (Mbar_A3424 or Mbar_A3430) or Mbar_A3491

36. Zinc Hydrogen-Potassium antiporter
   H [extracellular] + potassium [extracellular] + Zinc [cytoplasm] ⇌ H [cytoplasm] + potassium [cytoplasm] + Zinc [extracellular]
   Genes: Mbar_A3267

37. Cadmium Hydrogen-Potassium antiporter
   Cadmium [cytoplasm] + H [extracellular] + potassium [extracellular] ⇌ Cadmium [extracellular] + H [cytoplasm] + potassium [cytoplasm]
   Genes: Mbar_A3267

38. cadmium transport in via ABC system, EC 3.6.3.46
   ATP [cytoplasm] + Cadmium [extracellular] + H2O [cytoplasm] → ADP [cytoplasm] + Cadmium [cytoplasm] + H [cytoplasm] + Phosphate [cytoplasm]
   Genes: Mbar_A0343 or Mbar_A3337 or Mbar_A3446

39. cadmium transport out via ABC system, EC 3.6.3.3, 3.6.3.46
   ATP [cytoplasm] + Cadmium [cytoplasm] + H2O [cytoplasm] → ADP [cytoplasm] + Cadmium [extracellular] + H [cytoplasm] + Phosphate [cytoplasm]
   Genes: Mbar_A0343 or Mbar_A3337 or Mbar_A3446

40. zinc transport via ABC system, EC 3.6.3.5
   ATP [cytoplasm] + H2O [cytoplasm] + Zinc [extracellular] → ADP [cytoplasm] + H [cytoplasm] + Phosphate [cytoplasm] + Zinc [cytoplasm]
   Genes: Mbar_A0993 and Mbar_A0996 and Mbar_A0995

41. Zinc ABC transporter 2
   ATP [cytoplasm] + H2O [cytoplasm] + Zinc [cytoplasm] → ADP [cytoplasm] + H [cytoplasm] + Phosphate [cytoplasm] + Zinc [extracellular]
   Genes: Mbar_A0343 or Mbar_A3337 or Mbar_A3446

42. ydroxyphenylacetate transport in via proton symporter
   4-Hydroxyphenylacetate [extracellular] + H [extracellular] ⇌ 4-Hydroxyphenylacetate [cytoplasm] + H [cytoplasm]

43. L isoleucine reversible transport via proton symport
   H [extracellular] + L-Isoleucine [extracellular] ⇌ H [cytoplasm] + L-Isoleucine [cytoplasm]
   Genes: Mbar_A2616 and Mbar_A2617

44. indole 3 acetate transport via proton symport
   H [cytoplasm] + Indole-3-acetate [cytoplasm] ⇌ H [extracellular] + Indole-3-acetate [extracellular]

45. L leucine reversible transport via proton symport
   H [extracellular] + L-Leucine [extracellular] ⇌ H [cytoplasm] + L-Leucine [cytoplasm]
   Genes: Mbar_A2616 and Mbar_A2617

46. L lysine transport out via proton antiport reversible
   H [extracellular] + L-Lysine [cytoplasm] ⇌ H [cytoplasm] + L-Lysine [extracellular]
   Genes: Mbar_A3244 or Mbar_A1393

47. Methanol diffusion
   Methanol [extracellular] ⇌ Methanol [cytoplasm]

48. Monomethylamine symport
   H [extracellular] + monomethylamine [extracellular] ⇌ H [cytoplasm] + monomethylamine [cytoplasm]
   Genes: Mbar_A0847 or Mbar_A0848

49. manganese transport via ABC system, EC 3.6.3.35
   ATP [cytoplasm] + H2O [cytoplasm] + Mn2 [extracellular] → ADP [cytoplasm] + H [cytoplasm] + Mn2 [cytoplasm] + Phosphate [cytoplasm]
   Genes: Mbar_A0993 and Mbar_A0996 and Mbar_A0995

50. molybdate transport via ABC system, EC 3.6.3.29
   ATP [cytoplasm] + H2O [cytoplasm] + Molybdate-MoO4 [extracellular] → ADP [cytoplasm] + H [cytoplasm] + Molybdate-MoO4 [cytoplasm] + Phosphate [cytoplasm]
   Genes: (Mbar_A1557 or Mbar_A2559 or Mbar_A1306) and (Mbar_A2560 or Mbar_A1558 or Mbar_A1307) and (Mbar_A1305 or Mbar_A1556) and Mbar_A1559

51. Nitrogen exchange diffusion
   nitrogen [extracellular] ⇌ nitrogen [cytoplasm]

52. Nicotinic acid uptake
   Nicotinate [extracellular] → Nicotinate [cytoplasm]

53. sodium proton antiporter HNA is 11
   H [extracellular] + 2 Sodium [cytoplasm] ⇌ H [cytoplasm] + 2 Sodium [extracellular]
   Genes: Mbar_A3265 or Mbar_A3078 or Mbar_A3070 or Mbar_A0499

54. ammonia reversible transport
   Ammonium [extracellular] ⇌ Ammonium [cytoplasm]
   Genes: Mbar_A0157 or Mbar_A0158 or Mbar_A3175

55. NaK exchanging ATPase  1, EC 3.6.3.9
   ATP [cytoplasm] + H2O [cytoplasm] + potassium [extracellular] + Sodium [cytoplasm] → ADP [cytoplasm] + H [cytoplasm] + potassium [cytoplasm] + Sodium [extracellular] + Phosphate [cytoplasm]
   Genes: Mbar_A1053

56. phenylacetate transport in via proton symporter
   H [extracellular] + Phenylacetic-acid [extracellular] ⇌ H [cytoplasm] + Phenylacetic-acid [cytoplasm]

57. phosphate transport via ABC system, EC 3.6.3.27
   ATP [cytoplasm] + H2O [cytoplasm] + Phosphate [extracellular] → ADP [cytoplasm] + H [cytoplasm] + 2 Phosphate [cytoplasm]
   Genes: Mbar_A1780 and Mbar_A1781 and Mbar_A1779 and Mbar_A1778

58. Pantothenate reversible transport via proton symport
   H [extracellular] + R-Pantothenate [extracellular] ⇌ H [cytoplasm] + R-Pantothenate [cytoplasm]

59. inorganic diphosphatase one proton translocation, EC 3.6.1.1
   H2O [cytoplasm] + Diphosphate [cytoplasm] → H [extracellular] + 2 Phosphate [cytoplasm]
   Genes: Mbar_A0187

60. L proline transport via ABC system
   ATP [cytoplasm] + H2O [cytoplasm] + L-Proline [extracellular] → ADP [cytoplasm] + H [cytoplasm] + Phosphate [cytoplasm] + L-Proline [cytoplasm]
   Genes: Mbar_A2376 and Mbar_A2377 and Mbar_A2378

61. pyruvate transport in via proton symport
   H [extracellular] + Pyruvate [extracellular] → H [cytoplasm] + Pyruvate [cytoplasm]

62. riboflavin transport in via proton symport
   H [extracellular] + Riboflavin [extracellular] → H [cytoplasm] + Riboflavin [cytoplasm]

63. sulfate transport exchange via proton symport
   H [extracellular] + Sulfite [extracellular] ⇌ H [cytoplasm] + Sulfite [cytoplasm]

64. sulfate transport in via proton symport
   H [extracellular] + Sulfate [extracellular] → H [cytoplasm] + Sulfate [cytoplasm]
   Genes: Mbar_A2518

65. sulfate transport via ABC system, EC 3.6.3.25
   ATP [cytoplasm] + H2O [cytoplasm] + Sulfate [extracellular] → ADP [cytoplasm] + H [cytoplasm] + Phosphate [cytoplasm] + Sulfate [cytoplasm]
   Genes: (Mbar_A1557 or Mbar_A2559 or Mbar_A1306) and (Mbar_A2560 or Mbar_A1558 or Mbar_A1307) and (Mbar_A1305 or Mbar_A1556) and Mbar_A1559

66. thiamine transport via ABC system
   ATP [cytoplasm] + H2O [cytoplasm] + Thiamin [extracellular] → ADP [cytoplasm] + H [cytoplasm] + Phosphate [cytoplasm] + Thiamin [cytoplasm]

67. Trimethylamine symport
   H [extracellular] + trimethylamine [extracellular] ⇌ H [cytoplasm] + trimethylamine [cytoplasm]
   Genes: Mbar_A1504

68. thiosulfate transport via ABC system, EC 3.6.3.25
   ATP [cytoplasm] + H2O [cytoplasm] + Thiosulfate [extracellular] → ADP [cytoplasm] + H [cytoplasm] + Phosphate [cytoplasm] + Thiosulfate [cytoplasm]
   Genes: (Mbar_A1557 or Mbar_A2559 or Mbar_A1306) and (Mbar_A2560 or Mbar_A1558 or Mbar_A1307) and (Mbar_A1305 or Mbar_A1556) and Mbar_A1559

69. unknown cobalamin degradation product diffusion
   unknown-degradation-product-of-cbl1-for-adocbl-HBI-synthesis [extracellular] ⇌ unknown-degradation-product-of-cbl1-for-adocbl-HBI-synthesis [cytoplasm]

70. unknown riboflavin degradation product diffusion
   unknown-riboflavin-degradation-product [extracellular] ⇌ unknown-riboflavin-degradation-product [cytoplasm]

71. Urea transport via facilitate diffusion
   Urea [extracellular] ⇌ Urea [cytoplasm]
   Genes: Mbar_A2042

72. L valine reversible transport via proton symport
   H [extracellular] + L-Valine [extracellular] ⇌ H [cytoplasm] + L-Valine [cytoplasm]
   Genes: Mbar_A2616 and Mbar_A2617

73. 1,2-Dichloroethane transport
   1,2-Dichloroethane [extracellular] ⇌ 1,2-Dichloroethane [cytoplasm]

74. Chloroethane transport
   Chloroethane [extracellular] ⇌ Chloroethane [cytoplasm]

75. Ethylene transport
   Ethylene [extracellular] ⇌ Ethylene [cytoplasm]

76. Ethane transport
   Ethane [extracellular] ⇌ Ethane [cytoplasm]

77. Acetate carbonate antiporter
   Acetate [extracellular] + Bicarbonate [cytoplasm] ⇌ Acetate [cytoplasm] + Bicarbonate [extracellular]

78. biotin transport (ABC)
   ATP [cytoplasm] + Biotin [extracellular] + H2O [cytoplasm] → ADP [cytoplasm] + Biotin [cytoplasm] + H [cytoplasm] + Phosphate [cytoplasm]
   Genes: Mbar_A0583 and (Mbar_A0584 or Mbar_A0585) and Mbar_A0586

79. Sodium ABC transporter
   ATP [cytoplasm] + H2O [cytoplasm] + Sodium [cytoplasm] → ADP [cytoplasm] + H [cytoplasm] + Sodium [extracellular] + Phosphate [cytoplasm]
   Genes: Mbar_A3098 and Mbar_A3099 and Mbar_A3100 and Mbar_A3101 and Mbar_A3102 and Mbar_A3103 and Mbar_A3104 and Mbar_A3105 and Mbar_A3106

80. Sodium-translocating pyrophosphatase
   H2O [cytoplasm] + Sodium [cytoplasm] + Diphosphate [cytoplasm] → H [cytoplasm] + Sodium [extracellular] + 2 Phosphate [cytoplasm]
   Genes: Mbar_A0186

81. Sodium-Proline symporter
   Sodium [extracellular] + L-Proline [extracellular] → Sodium [cytoplasm] + L-Proline [cytoplasm]
   Genes: Mbar_A1264 or Mbar_A3721

82. Tryptophan import via proton symport
   H [cytoplasm] + L-Tryptophan [cytoplasm] ⇌ H [extracellular] + L-Tryptophan [extracellular]
   Genes: Mbar_A2825

83. Formate transporter
   Formate [cytoplasm] ⇌ Formate [extracellular]

84. Dimethyl sulfide Transport
   Dimethyl-sulfide [extracellular] ⇌ Dimethyl-sulfide [cytoplasm]

85. calcium transport via ABC system, EC 3.6.3, 3.6.3.8
   ATP [cytoplasm] + Calcium [extracellular] + H2O [cytoplasm] → ADP [cytoplasm] + Calcium [cytoplasm] + H [cytoplasm] + Phosphate [cytoplasm]
   Genes: Mbar_A0500 or Mbar_A0406

86. calcium sodium antiporter
   Calcium [cytoplasm] + Sodium [extracellular] ⇌ Calcium [extracellular] + Sodium [cytoplasm]
   Genes: Mbar_A2093 or Mbar_A2253

87. Copper transport via ABC system, EC 3.6.3.4
   ATP [cytoplasm] + Cu2 [extracellular] + H2O [cytoplasm] → ADP [cytoplasm] + Cu2 [cytoplasm] + H [cytoplasm] + Phosphate [cytoplasm]
   Genes: Mbar_A0708

88. Copper export via ATPase, EC 3.6.3, 3.6.3.4
   ATP [cytoplasm] + Cu2 [cytoplasm] + H2O [cytoplasm] → ADP [cytoplasm] + Cu2 [extracellular] + H [cytoplasm] + Phosphate [cytoplasm]
   Genes: Mbar_A0818 or Mbar_A1889)

89. magnesium transport via ABC system, EC 3.6.3.2
   ATP [cytoplasm] + H2O [cytoplasm] + magnesium [extracellular] → ADP [cytoplasm] + H [cytoplasm] + magnesium [cytoplasm] + Phosphate [cytoplasm]
   Genes: Mbar_A2103

90. magnesium transport inout via permease no H
   magnesium [cytoplasm] ⇌ magnesium [extracellular]
   Genes: Mbar_A2983 or Mbar_A2809 or Mbar_A2810

91. nickel transport via ABC system, EC 3.6.3.24
   ATP [cytoplasm] + H2O [cytoplasm] + nickel [extracellular] → ADP [cytoplasm] + H [cytoplasm] + nickel [cytoplasm] + Phosphate [cytoplasm]
   Genes: Mbar_A0473 and Mbar_A0469 and Mbar_A0470 and Mbar_A0471 and Mbar_A0472

92. nickel transport inout via permease no H
   nickel [cytoplasm] ⇌ nickel [extracellular]
   Genes: Mbar_A2983

Subsystem: Transport